MNXR135178: catalase 3 (SEN2)

Reaction: 2 3-hydroxyanthranilate (MNXM1108156) + 2 O2 (MNXM735438) = Cinnavalininate (MNXM7176) + 2 H2O2 (MNXM732620)
Not balanced or not checked.
Compounds:
- 3-hydroxyanthranilate (MNXM1108156; chebi:36559), C7H6NO3, charge -1, SMILES NC1=C(C(=O)[O-])C=CC=C1O
- O2 (MNXM735438; chebi:15379), O2, charge 0, SMILES O=O
- Cinnavalininate (MNXM7176; chebi:3715), C14H8N2O6, charge 0, SMILES NC1=C(C(=O)O)C2=NC3=C(C(=O)O)C=CC=C3OC2=CC1=O
- H2O2 (MNXM732620; chebi:16240), H2O2, charge 0, SMILES [H]OO[H]
EC numbers: 1.11.1.6 (catalase)

The same reaction in each source database:
- ModelSEED rxn06212 (catalase 3 (SEN2); Hydorogen-peroxide:hydrogen-peroxide oxidoreductase; R_R02670_c): 2 O2 + 2 3-Hydroxyanthranilate = 2 H2O2 + 2 H+ + Cinnavalininate
